MNXR165243: reaction in the MetaNetX namespace

Reaction: a protein with a disulfide bond + a reduced glutaredoxin = a protein with reduced L-cysteine residues + an oxidized glutaredoxin
Mass and charge balanced.

The same reaction in each source database:
- MetaCyc RXN0-7271: a protein with a disulfide bond + a reduced glutaredoxin => a protein with reduced L-cysteine residues + an oxidized glutaredoxin
